Regulon: MalR1 regulon
Species: Clostridium butyricum 5521
Database: RegPrecise 3
Biological process: Maltose utilization; Maltodextrin utilization
Effector: Maltose
Regulator family: LacI
Regulator locus tag: CBY_3499
Regulog: MalR1 - Clostridia-1
Regulator type: Transcription factor
Regulation mode: repressor
Size: 3 genes in 1 operons
Method: comparative genomics reconstruction; positions are relative to the first gene's start codon

Regulated operons:
- malR1-malQ-glgP. Site: GAACGGTACCGTTACCGAAT at -50 (score 6.3). Genes: malR1 (CBY_3499): Maltose/maltodextrin utilization transcriptional regulator MalR1, LacI family; malQ (CBY_3498): 4-alpha-glucanotransferase (amylomaltase) (EC 2.4.1.25); glgP (CBY_3497): Maltodextrin phosphorylase (EC 2.4.1.1).
